EC 3.4.21.105: rhomboid protease (BRENDA) (part 2 of 6)
Reaction: cleaves type-1 transmembrane domains using a catalytic dyad composed of serine and histidine that are contributed by different transmembrane domains

Natural substrates and products (continued):
- thrombomodulin + H2O -> soluble thrombomodulin + ?; Homo sapiens [Cheng 2011]
- Tic40 + H2O -> ? (i.e. the chloroplast inner envelope translocon component of 40 kDa); Arabidopsis thaliana [Knopf 2012]

Substrates and products:
- GlpG prefers residues with a small side chain and a negative charge at the P1 and P1' sites, respectively, cleavage sites of model substrates and structure function relationship, overview; Escherichia coli K-12 [Akiyama 2007]
- PARL interacts with Alzheimers presenilin protein in vitro; Homo sapiens [Urban 2006]
- ROMs 1 and 4 display distinct substrate specificity, overview; Plasmodium falciparum [Baker 2006]
- Rhomboid cleaves both type I and type II transmembrane proteins; Drosophila melanogaster [Tsruya 2007]
- an artificial fusion protein bearing the sequence around the second transmembrane domain of LacY is cleavable by Escherichia coli GlpG in intact bacterial cells (LacY itself is not a substrate for rhomboid). A Ser-Asp bond is cleaved; Escherichia coli [Ha 2009]
- based on trans-membrane domain of Providencia stuartii TatA as a model substrate a primary recognition motif is identified by a series of deletion analysis. Three positions are particularly sensitive to mutations: P1, P4 and P2'. Whereas P1 tolerates only amino acids with a small side chain, P4 requires large and hydrophobic residues, and P2' prefers hydrophobic side chains irrespective of their size. All other positions between P5 and P2' can tolerate a variety of amino acids, although tryptophan, proline, and aspartate are deleterious in most of them. This recognition motif is functionally conserved in multiple substrates; Providencia stuartii, Bacillus subtilis, Escherichia coli K-12 [Strisovsky 2009]
- no cleavage of EGFR, Delta, TGN38 or TGFalpha; Drosophila sp. (in: flies) [Urban 2003]
- no cleavage of Gurken-transmembrane domain; Bacillus subtilis, Escherichia coli [Lemberg 2005]
- no cleavage of Spitz anf Gurken; Thermotoga maritima [Urban 2002a]
- positively charged transmembrane residues promote isoform RHBDL4-catalyzed cleavage; Homo sapiens [Fleig 2012]
- removal of the cytoplasmic domain does not alter the catalytic parameters for detergent-solubilized rhomboid for both substrates BODIPY FL casein and protein TatA; Escherichia coli [Lazareno-Saez 2013]
- rhomboids may have two different mechanisms for substrate recognition. The transmembrane substrate is recognized on the hydrophobic belt of the enzyme by the exosite, which facilitates the substrate entry laterally into the active site. Soluble substrates, such as FL-casein, do not require initial exosite binding and approach the active site from the soluble face of the enzyme via the opening of loop 5; Escherichia coli, Providencia stuartii, Haemophilus influenzae, Haemophilus influenzae ATCC 51907 [Arutyunova 2014]
- site-specific serine protease, that cleaves substrates within the vicinity of a transmembrane domain, the cleavage product is then released from the membrane and the other portion is secreted, the enzyme interacts with the plastid translocon component Tic40, overview; Pisum sativum, Arabidopsis thaliana, Ricinus communis [Karakasis 2007]
- structural analysis of the enzyme reveals a gating mechanism for substrate entry, cleavage of substrate peptide bonds within the membrane bilayer, the catalytic Ser201 is located at the N terminus of helix alpha4 approximately 10 A below the membrane surface, structure-function realationship, overview; Escherichia coli [Wu 2006]
- structure-function relationship, substrate entry, Rhomboid active-site topology, overview; Drosophila melanogaster [Lemberg 2007b]
- structure-function relationship, substrate entry, overview; Escherichia coli, Haemophilus influenzae [Lemberg 2007b]
- the N-terminal cytosolic domain NRho plays a role in scissile peptide bond selectivity by optimally positioning the Rhomboid active site relative to the membrane plane; Pseudomonas aeruginosa [Del Rio 2007]
- the enzyme cleave the transmembrane domain of other membrane proteins, membrane topology of a rhomboid protease and its substrate, overview; Escherichia coli [Wang 2006]
- the intramembrane enzyme possesses a intramembraneously located active site, which is accessible to water and hydrolyses an extramembrane peptide bond of substrates, membrane-embedded polypeptide segments of substrates enter at lateral entrance into the enzymes active site; Escherichia coli [Maegawa 2007]
- to derive a dynamic view of GlpG in a fluid lipid bilayer, the lipid interactions of GlpG embedded in 1-palmitoyl-2-oleoyl-sn-glycero-3-phosphatidylcholine (POPE) and 1-palmitoyl-2-oleoyl-sn-glycero-3-phosphatidylethanolamine (POPC) lipid bilayers is examined. The irregular shape and small hydrophobic thickness of the protein cause significant bilayer deformations that may be important for substrate entry into the active site. Hydrogen-bond interactions with lipids are paramount in protein orientation and dynamics. Mutations in the unusual L1 loop cause changes in protein dynamics and protein orientation that are relayed to the His-Ser catalytic dyad. Similarly, mutations in TM5 change the dynamics and structure of the L1 loop; Escherichia coli [Bondar 2009]
- 3,4-dichloroisocoumarin + H2O -> ? (a significant portion of the inhibitor 3,4-dichloroisocoumarin bound to GlpG is enzymatically turned over); Escherichia coli [Xue 2012]
- adhesin + H2O -> ? (EhROM1 is able to cleave Plasmodium adhesins but not the canonical substrate Drosophila Spitz. It is examined whether EhROM1 can cleave a representative of each of the four families of Plasmodium adhesins: the EBL adhesin BAEBL, the RBL adhesin Rh4, AMA1, and TRAP. All adhesins are efficient substrates for the recoded EhROM1 with the exception of AMA1, which is cleaved less well than the others by EhROM1); Entamoeba histolytica [Baxt 2008]
- adhesin EBP-175 + H2O -> ? (adhesin EBP-175 of Plasmodium falciparum undergoes ectodomain shedding, in a reaction catalyzed by plasmodium rhomboid pfROM4. pfROM4 cleaves within the transmembrane region of the adhesin); Plasmodium falciparum [Ha 2009]
- adhesin MIC2 + H2O -> ? (the ectodomain of Toxoplasma gondii adhesin MIC2, a type-I membrane protein is cleaved by rhomboid); Toxoplasma gondii [Ha 2009]
- adhesion protein from Toxoplasma gondii + H2O -> ? (MIC-2, MIC-6 and MIC-12 are efficient substrates); Drosophila sp. (in: flies), Homo sapiens [Urban 2003]
- alpha chain of pre-T cell receptor + H2O -> ? (constitutively active receptor variant required for T cell development. cleavage contributes to ER-associated degradation, cleavage productsare translocated and degraded by the proteasome); Homo sapiens [Fleig 2012]
- amyloid precursor protein + H2O -> ?; Homo sapiens [Recinto 2018]
- APP-Spi7-Flag + H2O -> ?; Escherichia coli [Zhou 2012]
- beta-lactamase Spitz transmembrane domain + H2O -> ? (34 residue peptide, sequence KRPRPMLEKASIASGAMCALVFMLFVCLAFYLRK); Escherichia coli [Reddy 2012]
- beta-lactamase-Spitz transmembrane segment-maltose binding protein + H2O -> ? (a fusion protein containing the Spitz TM segment fused to globular proteins at the N- and C-termini (beta-lactamase and maltose binding protein, respectively)); Pseudomonas aeruginosa [Sherratt 2009]
- Bla-GknTM-MBP + H2O -> ? (recombinantly expressed fusion protein having the transmembrane region of Gurken, GknTM, a physiological substrate of Drosophila rhomboids, GlpG cleaves an extramembrane region of the substrate exposed to the periplasm, overview); Escherichia coli [Maegawa 2007]
- BODIPY FL casein + H2O -> ?; Escherichia coli [Xue 2012]
- BODIPY FL casein + H2O -> ? (commercially available fluorescent substrate); Escherichia coli [Lazareno-Saez 2013]
- C100Spi-Flag + H2O -> ? (no cleavage of C100-Flag); Bacillus subtilis, Escherichia coli, Providencia stuartii, Aquifex aeolicus [Urban 2005]
- C100Tat-Flag + H2O C100Tat-Flag is a chimera of the C-terminal 100 residues of APP, with seven residues of the Pseudomonas stuartii TatA cleavage site substituted at the N-terminus; products: (not stated); Haemophilus influenzae [Brooks 2011]
- Ccp1 + H2O -> ? (Ccp1 is a mitochondrial cytochrome c peroxidase its cleavage side resides in a short stretch of moderately hydrophobic sequence); Saccharomyces cerevisiae [Ha 2009]
- chaperone Star + H2O -> ? (a type II transmembrane protein, cleavage in the transmembrane sequence 298IVYMoxDTTEIRHQQF311); Drosophila melanogaster [Tsruya 2007]
- chimeric protein of the bacterial pelB leader peptide, GFP as the extracellularectodomain, the juxtamembrane-transmembrane-cytosolic residues 122-230 of Spitz and a C-terminal epitope + H2O -> ?; Bacillus subtilis, Providencia stuartii [Urban 2005]
- CyPet-TatA-YPet + H2O -> ? (engineered substrate based on transmembrane substrate TatA from Providencia stuartii, suitable for FRET assay); Providencia stuartii [Arutyunova 2014]
- cytochrome c peroxidase Ccp1 + H2O -> ? (cleavage of Ccp1 by Pcp1/Rbd1 appears to occur directly after or within its hydrophobic sorting sequence); Saccharomyces cerevisiae [Hill 2010]
- cytochrome c peroxidase precursor + H2O -> cytochrome c peroxidase + ?; Saccharomyces cerevisiae [McQuibban 2003, Michaelis 2005]
- Delta-transmembrane domain + H2O -> ? (slight activity); Pseudomonas aeruginosa, Aquifex aeolicus [Lemberg 2005]
- dynamin-like GTPase + H2O -> ?; Saccharomyces cerevisiae [McQuibban 2003]
- FL-casein + H2O -> ?; Escherichia coli, Providencia stuartii, Haemophilus influenzae, Haemophilus influenzae ATCC 51907 [Arutyunova 2014]
- growth factor Spitz + H2O -> ? (Rhomboid-1); Drosophila melanogaster [Urban 2006]
- Gurken + H2O -> ?; Escherichia coli, Pseudomonas aeruginosa, Bacillus subtilis [Urban 2002a]
- Gurken + H2O -> ? (cleavage by rhomboid 4); Drosophila sp. (in: flies) [Urban 2002b]
- Gurken-transmembrane domain + H2O -> ?; Drosophila sp. (in: flies), Pseudomonas aeruginosa, Providencia stuartii, Aquifex aeolicus, Homo sapiens [Lemberg 2005]
- intramembrane proteolysis is a core regulatory mechanism of cells that raises a biochemical paradox of how hydrolysis of peptide bonds is accomplished within the normally hydrophobic environment of the membrane; products: (not stated); Escherichia coli [Baker 2007]
- Keren + H2O -> ?; Escherichia coli, Pseudomonas aeruginosa, Bacillus subtilis [Urban 2002a]
- Keren + H2O -> ? (Rho-1 recognizes a common region of the transmembrane helix substrate that contains small residues (Gly,Ser,Ala)); Drosophila melanogaster [Hill 2010]
- Keren + H2O -> ? (cleavage by rhomboid 4); Drosophila sp. (in: flies) [Urban 2002b]
- Keren + H2O -> ? (inefficient cleavage); Thermotoga maritima [Urban 2002a]
- l-Mgm1 + H2O -> s-Mgm1 + N-terminal putative transmembrane segment (l-Mgm1 is the large isoform of Mgm1; product: s-Mgm1 is the small isoform of Mgm1); Saccharomyces cerevisiae [Herlan 2003]
- LacY trans-membrane domain 2 + H2O -> ? (LacY trans-membrane domain 2 of Escherichia coli is engineered into a fusion protein backbone that includes a signal peptide and maltose-binding protein N-terminal to the trans-membrane domain, and a thioredoxin domain and His tag at the C terminus. Substrate is cleaved at the same position by different bacterial rhomboids. Insertion into a fusion protein does not affect cleavage); Providencia stuartii, Bacillus subtilis, Escherichia coli K-12 [Strisovsky 2009]
- large isoform of Mgm1 + H2O -> short isoform of Mgm1 + ?; Saccharomyces cerevisiae [Herlan 2004]
- Mgm1 + H2O -> ? (Mgm1 is a dynamin-like GTPase its cleavage side resides in a short stretch of moderately hydrophobic sequence); Saccharomyces cerevisiae [Ha 2009]
- Mgm1p + H2O -> ? (inner membrane dynamin-related protein is cleaved by Pcp1/Rbd1. In Mgm1p, substituting GlyGlyMet in the predicted transmembrane helix with bulkier ValValLeu blocks Pcp1/Rbd1-mediated cleavage, suggesting that the GlyGly substrate motif of RHO rhomboids is also important for PARL rhomboids); Saccharomyces cerevisiae [Hill 2010]
- Mgm1p + H2O -> ? (transmembrane helix Mgm1p (inner membrane dynamin-related protein) of Schizosaccharomyces pombe is cleaved at different place than Mgm1p of Schizosaccharomyces cerevisiae); Schizosaccharomyces pombe [Hill 2010]
- MIC adhesin + H2O -> ?; Toxoplasma gondii, Toxoplasma gondii TgROM2, Toxoplasma gondii TgROM1, Toxoplasma gondii TgROM3, Toxoplasma gondii TgROM5, Toxoplasma gondii TgROM4 [Brossier 2005]
- myelin protein zero mutant L170R + H2O -> ? (mutant form is unstable and efficiently cleaved by isoform RHBDL4. Wild-type myelin protein zero is not a substrate); Homo sapiens [Fleig 2012]
- N-acetyl-PEG4-QRKVRMAHIVFSFPC-amide + H2O -> N-acetyl-PEG4-QRKVRMA + HIVFSFPC-amide (i.e. peptide KSp21); Escherichia coli, Providencia stuartii, Escherichia coli NR698 [Pierrat 2011]
- Opa-1 + H2O -> ? (genetic analysis shows that Opa1 and Parl are part of the same pathway, with Parl positioned upstream of Opa1 in the control of apoptosis); Mus musculus [Hill 2010]
- opsin mutant bearing TCRalpha degron motif + H2O -> ? (opsin-degron mutant is degraded by isoform RHBDL4, whereas the wild-type protein is stable); Homo sapiens [Fleig 2012]
- phosphoglycerate mutase 5 + H2O -> ? (mitochondrial Ser/Thr protein phosphatase PGAM5; product: substrate is cleaved in its N-terminal transmembrane domain in response to mitochondrial membrane potential loss and mediated by presenilin-associated rhomboid-like protein. In response to membrane potential loss, the enzyme dissociates from substrate PINK1, a mitochondrial Ser/Thr protein kinase, and reciprocally associates with substrate PGAM5. Results suggest that the enzyme mediates differential cleavage of PINK1 and PGAM5 depending on the health status of mitochondria); Homo sapiens [Sekine 2012]
- polycystin-1 + H2O -> ? (11-TM spanning membrane protein. Isoform RHBDL4 cleaves several truncated versions of polycystin-1 at luminal loops or juxtamembrane transmembrane regions. Wild-type olycystin-1 is not a substrate); Homo sapiens [Fleig 2012]
- Protein + H2O -> ? (cleaves a model protein having an N-terminal and periplasmically localized beta-lactamase domain, a LacY-derived transmembrane region, and a cytosolic maltose binding protein mature domain, cleavage occurs between Ser and Asp in a region of high local hydrophilicity, which might be located iin a juxtamembrane rather than an intramembrane position. The conserved Ser and His residue of GlpG are esential for proteolytic activity); Escherichia coli [Maegawa 2005]
- protein Bla-LY2-MBP + H2O -> ? (recombinantly expressed type I model membrane protein substrate having the second transmembrane region of lactose permease LY2 at the extramembrane region in vivo and in vitro at the predicted periplasm-membrane boundary region of LY2, the determinants for proteolysis reside within the LY2 sequence, GlpG cleaves an extramembrane region of the substrate exposed to the periplasm, overview); Escherichia coli [Maegawa 2007]
- protein Bla-LY2-MBP + H2O -> ? (recombinantly expressed type I model membrane protein substrate having the second transmembrane region of lactose permease LY2 at the extramembrane region in vivo and in vitro, the determinants for proteolysis reside within the LY2 sequence); Escherichia coli K-12 [Akiyama 2007]
- protein Gurken + H2O -> ? (cleavage by rhomboid 1); Drosophila sp. (in: flies) [Urban 2002b]
- protein Gurken + H2O -> ? (cleavage by rhomboid 2); Drosophila sp. (in: flies) [Urban 2002b]
- protein Gurken + H2O -> ? (cleavage by rhomboid 3); Drosophila sp. (in: flies) [Urban 2002b]
- protein Keren + H2O -> ? (cleavage by rhomboid 1); Drosophila sp. (in: flies) [Urban 2002b]
- protein Keren + H2O -> ? (cleavage by rhomboid 2); Drosophila sp. (in: flies) [Urban 2002b]
- protein Keren + H2O -> ? (cleavage by rhomboid 3); Drosophila sp. (in: flies) [Urban 2002b]
- protein MIC2 + H2O -> ? (cleavage at an Ala-Gly bond); Escherichia coli [Wang 2006]
- protein Spitz + H2O -> ? (cleavage by rhomboid 1); Drosophila sp. (in: flies) [Urban 2002b]
- protein Spitz + H2O -> ? (cleavage by rhomboid 2); Drosophila sp. (in: flies) [Urban 2002b]
- protein Spitz + H2O -> ? (cleavage by rhomboid 3); Drosophila sp. (in: flies) [Urban 2002b]
- reporter substrate LY2 -> ? (using a combinatorial approach it is shown that a negatively charged residue is the primary determinant of cleavage. The amino acid preceding peptide bond hydrolysis (the P1 position) has a preference for the small and polar Ser residue. The amino acid succeeding peptide bond hydrolysis (the P1 position) has a preference for negatively charged Asp); Escherichia coli [Hill 2010]
- Spitz + H2O -> ?; Drosophila sp. (in: flies), Homo sapiens, Escherichia coli, Pseudomonas aeruginosa, Bacillus subtilis [Urban 2001, Urban 2002a]
- Spitz + H2O -> ? (Rho-1 recognizes a common region of the transmembrane helix substrate that contains small residues (Gly,Ser,Ala)); Drosophila melanogaster [Hill 2010]
- Spitz + H2O -> ? (cleavage by rhomboid 4); Drosophila sp. (in: flies) [Urban 2002b]
- Spitz + H2O -> ? (site-specific cleavage, the substrate Spitz is recognized by a small region of the Spitz transmembrane domain. This substrate motif is necessary and sufficient for cleavage); Drosophila sp. (in: flies) [Urban 2003]
- Spitz-polyA + H2O -> ?; Escherichia coli [Zhou 2012]
- Spitz-transmembrane domain + H2O -> ?; Pseudomonas aeruginosa, Providencia stuartii, Aquifex aeolicus [Lemberg 2005]
- Spitz-transmembrane domain + H2O -> ? (little activity); Drosophila sp. (in: flies), Homo sapiens [Lemberg 2005]
- TatA + H2O -> ?; Escherichia coli [Lazareno-Saez 2013]
- TatA + H2O -> ? (trans-membrane domain of Providencia stuartii TatA polypeptide segment E2-G98 is engineered into a fusion protein backbone that includes a signal peptide and maltose-binding protein N-terminal to the trans-membrane domain, and a thioredoxin domain and His tag at the C terminus. Substrate is cleaved at the same position by different bacterial rhomboids. Insertion into a fusion protein does not affect cleavage); Providencia stuartii, Bacillus subtilis, Escherichia coli K-12 [Strisovsky 2009]
- TatA + H2O -> ? (transmembrane substrate from Providencia stuartii. Binding of TatA occurs with positive cooperativity in an exosite-mediated mode of substrate binding. Exosite formation is dependent on the oligomeric state of rhomboids, and when dimers are dissociated, allosteric substrate activation is not observed); Escherichia coli, Providencia stuartii, Haemophilus influenzae, Haemophilus influenzae ATCC 51907 [Arutyunova 2014]
- TatA + H2O -> processed TatA + N-terminal extension peptide; Providencia stuartii, Providencia stuartii XD37 [Stevenson 2007]
- thrombomodulin + H2O -> ? (human thrombomodulin is cleaved by the human, mouse and zebrafish RHBDL2, but not by the Drosophila Rhomboid-1 and the bacterial Aara rhomboid proteases); Mus musculus, Homo sapiens, Danio rerio [Hill 2010]
- trans-membrane domain + H2O -> ? (trans-membrane domain of Drosophila melanogaster Spitz polypeptide segment G114-L161 is engineered into a fusion protein backbone that includes a signal peptide and maltose-binding protein N-terminal to the trans-membrane domain, and a thioredoxin domain and His tag at the C terminus. Substrate is cleaved at the same position by different bacterial rhomboids. Insertion into a fusion protein does not affect cleavage); Providencia stuartii, Bacillus subtilis, Escherichia coli K-12 [Strisovsky 2009]
- trans-membrane domain Gurken + H2O -> ? (trans-membrane domain of Drosophila melanogaster Gurken polypeptide segment A223-R271 is engineered into a fusion protein backbone that includes a signal peptide and maltose-binding protein N-terminal to the trans-membrane domain, and a thioredoxin domain and His tag at the C terminus. Substrate is cleaved at the same position by different bacterial rhomboids. Insertion into a fusion protein does not affect cleavage); Providencia stuartii, Bacillus subtilis, Escherichia coli K-12 [Strisovsky 2009]
- TRAP protein + H2O -> ? (transmembrane protein with extracellular adhesive domains and a cytoplasmic tail linked to the actomyosin motor. Mutations in the rhomboid cleavage site impair TRAP processing and lead to its accumulation on the sporozoite surface. A TRAP mutant in which both the rhomboid-cleavage site and the alternate cleavage site are altered is non-motile and non-infectious); Plasmodium berghei, Plasmodium berghei ANKA [Ejigiri 2012]

Cofactors:
- enzyme does not require cofactors to catalyze intramembrane proteolysis; Bacillus subtilis, Escherichia coli, Providencia stuartii, Aquifex aeolicus [Urban 2005]

Metals and ions:
- Na+ (supplemented with 0.4 M NaCl to enhance cleavage rate); Bacillus subtilis, Escherichia coli K-12 [Strisovsky 2009]

Activators (+):
- Calcium (potently stimulates proteolysis by endogenous rhomboid-4 in cells and when rhomboid-4 is purified and reconstituted in liposomes. Calcium increases catalytic rate by promoting substrate gating); Drosophila melanogaster [Baker 2015]
- plastid translocon component Tic40 (a 42-48 kDa protein, GenBank ID AY093010, that is required for enzyme activity and is located in mitochondria, functional analysis, the Tic40 domain strucure comprises a transit peptide,a transmembrane domain, tetratricopeptide repeats, and a heat-shock protein-interacting domain of co-chaperones, Tic40 hydropathy profile, overview); Pisum sativum, Arabidopsis thaliana [Karakasis 2007]
- plastid translocon component Tic40 (a 42-48 kDa protein, GenBank ID DQ473580, that is required for enzyme activity and is located in mitochondria, functional analysis, the Tic40 domain strucure comprises a transit peptide,a transmembrane domain, tetratricopeptide repeats, and a heat-shock protein-interacting domain of co-chaperones, Tic40 hydropathy profile, overview); Ricinus communis [Karakasis 2007]

Inhibitors (-):
- an alkoxy substituent at the 2-position of enzoxazin-4-one inhibitors is crucial for potency and results in low micromolar inhibitors of rhomboid proteases; Bacillus subtilis, Escherichia coli [Yang 2018]
- comparison of the inhibitory capacity of 50 small molecules against 13 different rhomboids unsing activity-based protein profiling. Inhibition profile and sequence similarity of rhomboids are not related, which suggests that related rhomboids may be selectively inhibited; Escherichia coli [Wolf 2015a]
- identification of beta-lactone inhititors that form covalent and irreversible complexes with the active site serine of GlpG. The presence of alkyne handles on the beta-lactones also allows activity-based labeling; Escherichia coli [Wolf 2013]
- inhibitor profiles of rhomboids in micelles and liposomes are similar; Escherichia coli [Wolf 2015b]
- no inhibition by EDTA, o-phenanthroline, E64, PMSF, 4-(2-aminoethyl)benzenesulfonyl fluoride and pepstatin A; Aquifex aeolicus, Bacillus subtilis, Escherichia coli, Providencia stuartii [Urban 2005]
- (3S,4S)-1-[(4-chlorophenyl)sulfonyl]-3-methyl-4-phenylazetidin-2-one; Escherichia coli, Providencia stuartii [Pierrat 2011]
- (3S,4S)-3-butyl-4-(pent-4-yn-1-yl)oxetan-2-one; Escherichia coli [Wolf 2015b]
- (3S,4S)-3-methyl-1-[(4-methylphenyl)sulfonyl]-4-phenylazetidin-2-one; Providencia stuartii [Pierrat 2011]
- 1,2-dihexanoyl-sn-glycero-3-phosphocholine (1,2-dimyristoyl-sn-glycero-3-phosphocholine additionally added, paGlpG purified in detergent causes 37% reduction in activity); Pseudomonas aeruginosa [Sherratt 2009]
- 1,2-dimyristoyl-sn-glycero-3-phosphocholine (paGlpG purified in detergent causes 5% reduction in activity); Pseudomonas aeruginosa [Sherratt 2009]
- 1-(2,3-dihydro-4H-1,4-benzoxazin-4-yl)-3,3,3-trifluoro-2-(trifluoromethyl)propan-1-one; Escherichia coli, Providencia stuartii [Pierrat 2011]
- 1-(biphenyl-3-ylsulfonyl)-4-phenylazetidin-2-one; Escherichia coli, Providencia stuartii [Pierrat 2011]
- 1-(biphenyl-4-ylsulfonyl)-4-phenylazetidin-2-one; Escherichia coli, Providencia stuartii [Pierrat 2011]
- 1-[(3'-methylbiphenyl-4-yl)sulfonyl]-4-phenylazetidin-2-one; Escherichia coli, Providencia stuartii [Pierrat 2011]
- 1-[(3-bromophenyl)sulfonyl]-4-phenylazetidin-2-one; Escherichia coli, Providencia stuartii [Pierrat 2011]
- 1-[(3-chlorophenyl)sulfonyl]-4-(2-phenylethyl)azetidin-2-one; Escherichia coli, Providencia stuartii [Pierrat 2011]
- 1-[(3-chlorophenyl)sulfonyl]-4-(propan-2-yl)azetidin-2-one; Escherichia coli, Providencia stuartii [Pierrat 2011]
- 1-[(4'-chlorobiphenyl-4-yl)sulfonyl]-4-phenylazetidin-2-one; Escherichia coli, Providencia stuartii [Pierrat 2011]
- 1-[(4-bromophenyl)sulfonyl]-4-phenylazetidin-2-one; Escherichia coli, Providencia stuartii [Pierrat 2011]
- 1-[(4-chlorophenyl)sulfonyl]-3-methylazetidin-2-one; Escherichia coli, Providencia stuartii [Pierrat 2011]
- 1-[(4-methylphenyl)sulfonyl]-4-phenylazetidin-2-one; Escherichia coli, Providencia stuartii [Pierrat 2011]
- 1-myristoyl-sn-glycero-3-phosphocholine (paGlpG purified in detergent causes 10% reduction in activity); Pseudomonas aeruginosa [Sherratt 2009]
- 1-palmitoyl-sn-glycero-3-phospho-rac-(1-glycerol) (paGlpG purified in detergent causes 20% reduction in activity); Pseudomonas aeruginosa [Sherratt 2009]
- 2-(benzyloxy)-5-chloro-4H-3,1-benzoxazin-4-one (covalent, but slow reversible inhibition mechanism); Bacillus subtilis, Escherichia coli [Yang 2018]
- 2-(benzyloxy)-5-methyl-4H-3,1-benzoxazin-4-one (covalent, but slow reversible inhibition mechanism); Bacillus subtilis, Escherichia coli [Yang 2018]
- 2-methylpropyl 2-oxo-4-phenylazetidine-1-carboxylate beta-lactam inhibitor, forms a single bond to the catalytic serine and the carbonyl oxygen of the inhibitor faces away from the oxyanion hole. The hydrophobic N-substituent of the inhibitor points into a cavity within the enzyme, providing a structural explanation for the specificity of beta-lactams on rhomboid proteases. This same cavity probably represents the S2' substrate binding site; Escherichia coli [Vinothkumar 2013]
- 3,3,3-trifluoro-N-[(5-methyl-2-phenyl-2H-1,2,3-triazol-4-yl)methyl]-2-(trifluoromethyl)propanamide; Escherichia coli, Providencia stuartii [Pierrat 2011]
- 3,3,3-trifluoro-N-[2-(propan-2-yloxy)phenyl]-2-(trifluoromethyl)propanamide; Escherichia coli, Providencia stuartii [Pierrat 2011]
- 3,4-dichloro-1H-2-benzopyran-1-one; Escherichia coli [Wolf 2015b]
- 3,4-dichloroisocoumarin; Escherichia coli, Homo sapiens [Ha 2009, Cheng 2011]
- 3,4-dichloroisocoumarin (mechanism-based inhibitor); Escherichia coli [Xue 2012]
- 3-[(3-cholamidopropyl)-dimethylammonio]-1-propansulfonate (1,2-dimyristoyl-sn-glycero-3-phosphocholine additionally added, paGlpG purified in detergent causes 37% reduction in activity); Pseudomonas aeruginosa [Sherratt 2009]
- 3-butyl-4-(pent-4-yn-1-yl)oxetan-2-one; Escherichia coli [Wolf 2015a]
- 3-methyl-1-[(4-methylphenyl)sulfonyl]-4-phenylazetidin-2-one; Escherichia coli [Pierrat 2011]
- 4-(2-chlorophenyl)-1-[(3-chlorophenyl)sulfonyl]azetidin-2-one; Escherichia coli, Providencia stuartii [Pierrat 2011]
- 4-(3-bromophenyl)-1-[(3-chlorophenyl)sulfonyl]azetidin-2-one; Escherichia coli, Providencia stuartii [Pierrat 2011]
- 4-[(3-methyl-2-oxoazetidin-1-yl)sulfonyl]benzonitrile; Escherichia coli, Providencia stuartii [Pierrat 2011]
- 4-chloro-7-nitro-3-[(5-phenylpentyl)oxy]-1H-2-benzopyran-1-one (inhibitor reacts with virtually all tested rhomboids); Escherichia coli [Wolf 2015a]
- 7-amino-3-butoxy-4-chloro-1H-isochromen-1-one; Escherichia coli [Wolf 2013]
- 7-amino-4-chloro-3-(2-phenylethoxy)-1H-isochromen-1-one; Escherichia coli [Wolf 2013]
- 7-amino-4-chloro-3-[(5-phenylpentyl)oxy]-1H-isochromen-1-one; Escherichia coli [Wolf 2013]

References:
[Maegawa 2005] Maegawa, S.; Ito, K.; Akiyama, Y. Proteolytic action of GlpG, a rhomboid protease in the Escherichia coli cytoplasmic membrane (2005), Biochemistry, 44, 13543-13552.
[Urban 2001] Urban, S.; Lee, J.R.; Freeman, M. Drosophila rhomboid-1 defines a family of putative intramembrane serine proteases (2001), Cell, 107, 173-182.
[Urban 2002a] Urban, S.; Schlieper, D.; Freeman, M. Conservation of intramembrane proteolytic activity and substrate specificity in prokaryotic and eukaryotic rhomboids (2002), Curr. Biol., 12, 1507-1512.
[Urban 2002b] Urban, S.; Lee Jeffrey, R.; Freeman, M. A family of Rhomboid intramembrane proteases activates all Drosophila membrane-tethered EGF ligands (2002), EMBO J., 21, 4277-4286.
[Lemberg 2005] Lemberg, M.K.; Menendez, J.; Misik, A.; Garcia, M.; Koth, C.M.; Freeman, M. Mechanism of intramembrane proteolysis investigated with purified rhomboid proteases (2005), EMBO J., 24, 464-472.
[Herlan 2003] Herlan, M.; Vogel, F.; Bornhovd, C.; Neupert, W.; Reichert, A.S. Processing of Mgm1 by the rhomboid-type protease Pcp1 is required for maintenance of mitochondrial morphology and of mitochondrial DNA (2003), J. Biol. Chem., 278, 27781-27788.
[Herlan 2004] Herlan, M.; Bornhovd, C.; Hell, K.; Neupert, W.; Reichert, A.S. Alternative topogenesis of Mgm1 and mitochondrial morphology depend on ATP and a functional import motor (2004), J. Cell Biol., 165, 167-173.
[Urban 2003] Urban, S.; Freeman, M. Substrate specificity of rhomboid intramembrane proteases is governed by helix-breaking residues in the substrate transmembrane domain (2003), Mol. Cell, 11, 1425-1434.
[McQuibban 2003] McQuibban, G.A.; Saurya, S.; Freeman, M. Mitochondrial membrane remodelling regulated by a conserved rhomboid protease (2003), Nature, 423, 537-541.
[Urban 2005] Urban, S.; Wolfe, M.S. Reconstitution of intramembrane proteolysis in vitro reveals that pure rhomboid is sufficient for catalysis and specificity (2005), Proc. Natl. Acad. Sci. USA, 102, 1883-1888.
[Brossier 2005] Brossier, F.; Jewett Travis, J.; Sibley, L.D.; Urban, S. A spatially localized rhomboid protease cleaves cell surface adhesins essential for invasion by Toxoplasma (2005), Proc. Natl. Acad. Sci. USA, 102, 4146-4151.
[Michaelis 2005] Michaelis, G.; Esser, K.; Tursun, B.; Stohn, J.P.; Hanson, S.; Pratje, E. Mitochondrial signal peptidases of yeast: the rhomboid peptidase Pcp1 and its substrate cytochrome c peroxidase (2005), Gene, 354, 58-63.
[Tsruya 2007] Tsruya, R.; Wojtalla, A.; Carmon, S.; Yogev, S.; Reich, A.; Bibi, E.; Merdes, G.; Schejter, E.; Shilo, B.Z. Rhomboid cleaves Star to regulate the levels of secreted Spitz (2007), EMBO J., 26, 1211-1220.
[Urban 2006] Urban, S. Rhomboid proteins: conserved membrane proteases with divergent biological functions (2006), Genes Dev., 20, 3054-3068.
[Del Rio 2007] Del Rio, A.; Dutta, K.; Chavez, J.; Ubarretxena-Belandia, I.; Ghose, R. Solution structure and dynamics of the N-terminal cytosolic domain of rhomboid intramembrane protease from Pseudomonas aeruginosa: insights into a functional role in intramembrane proteolysis (2007), J. Mol. Biol., 365, 109-122.
[Lemberg 2007b] Lemberg, M.K.; Freeman, M. Cutting proteins within lipid bilayers: rhomboid structure and mechanism (2007), Mol. Cell, 28, 930-940.
[Akiyama 2007] Akiyama, Y.; Maegawa, S. Sequence features of substrates required for cleavage by GlpG, an Escherichia coli rhomboid protease (2007), Mol. Microbiol., 64, 1028-1037.
[Maegawa 2007] Maegawa, S.; Koide, K.; Ito, K.; Akiyama, Y. The intramembrane active site of GlpG, an E. coli rhomboid protease, is accessible to water and hydrolyses an extramembrane peptide bond of substrates (2007), Mol. Microbiol., 64, 435-447.
[Wu 2006] Wu, Z.; Yan, N.; Feng, L.; Oberstein, A.; Yan, H.; Baker, R.P.; Gu, L.; Jeffrey, P.D.; Urban, S.; Shi, Y. Structural analysis of a rhomboid family intramembrane protease reveals a gating mechanism for substrate entry (2006), Nat. Struct. Mol. Biol., 13, 1084-1091.
[Wang 2006] Wang, Y.; Zhang, Y.; Ha, Y. Crystal structure of a rhomboid family intramembrane protease (2006), Nature, 444, 179-180.
[Karakasis 2007] Karakasis, K.; Taylor, D.; Ko, K. Uncovering a link between a plastid translocon component and rhomboid proteases using yeast mitochondria-based assays (2007), Plant Cell Physiol., 48, 655-661.
[Baker 2006] Baker, R.P.; Wijetilaka, R.; Urban, S. Two Plasmodium rhomboid proteases preferentially cleave different adhesins implicated in all invasive stages of malaria (2006), PLoS Pathog., 2, 922-932.
[Stevenson 2007] Stevenson, L.G.; Strisovsky, K.; Clemmer, K.M.; Bhatt, S.; Freeman, M.; Rather, P.N. Rhomboid protease AarA mediates quorum-sensing in Providencia stuartii by activating TatA of the twin-arginine translocase (2007), Proc. Natl. Acad. Sci. USA, 104, 1003-1008.
[Baker 2007] Baker, R.P.; Young, K.; Feng, L.; Shi, Y.; Urban, S. Enzymatic analysis of a rhomboid intramembrane protease implicates transmembrane helix 5 as the lateral substrate gate (2007), Proc. Natl. Acad. Sci. USA, 104, 8257-8262.
[Baxt 2008] Baxt, L.A.; Baker, R.P.; Singh, U.; Urban, S. An Entamoeba histolytica rhomboid protease with atypical specificity cleaves a surface lectin involved in phagocytosis and immune evasion (2008), Genes Dev., 22, 1636-1646.
[Bondar 2009] Bondar, A.N.; del Val, C.; White, S.H. Rhomboid protease dynamics and lipid interactions (2009), Structure, 17, 395-405.
[Sherratt 2009] Sherratt, A.R.; Braganza, M.V.; Nguyen, E.; Ducat, T.; Goto, N.K. Insights into the effect of detergents on the full-length rhomboid protease from Pseudomonas aeruginosa and its cytosolic domain (2009), Biochim. Biophys. Acta, 1788, 2444-2453.
[Strisovsky 2009] Strisovsky, K.; Sharpe, H.J.; Freeman, M. Sequence-specific intramembrane proteolysis: identification of a recognition motif in rhomboid substrates (2009), Mol. Cell, 36, 1048-1059.
[Ha 2009] Ha, Y. Structure and mechanism of intramembrane protease (2009), Semin. Cell Dev. Biol., 20, 240-250.
[Hill 2010] Hill, R.B.; Pellegrini, L. The PARL family of mitochondrial rhomboid proteases (2010), Semin. Cell Dev. Biol., 21, 582-592.
[Pierrat 2011] Pierrat, O.A.; Strisovsky, K.; Christova, Y.; Large, J.; Ansell, K.; Bouloc, N.; Smiljanic, E.; Freeman, M. Monocyclic beta-lactams are selective, mechanism-based inhibitors of rhomboid intramembrane proteases (2011), ACS Chem. Biol., 6, 325-335.
[Xue 2012] Xue, Y.; Ha, Y. The catalytic mechanism of rhomboid protease GlpG probed by 3,4-dichloroisocoumarin and diisopropyl fluorophosphonate (2012), J. Biol. Chem., 287, 3099-3107.
[Cheng 2011] Cheng, T.L.; Wu, Y.T.; Lin, H.Y.; Hsu, F.C.; Liu, S.K.; Chang, B.I.; Chen, W.S.; Lai, C.H.; Shi, G.Y.; Wu, H.L. Functions of rhomboid family protease RHBDL2 and thrombomodulin in wound healing (2011), J. Invest. Dermatol., 131, 2486-2494.
[Brooks 2011] Brooks, C.L.; Lazareno-Saez, C.; Lamoureux, J.S.; Mak, M.W.; Lemieux, M.J. Insights into substrate gating in H. influenzae rhomboid (2011), J. Mol. Biol., 407, 687-697.
[Knopf 2012] Knopf, R.R.; Adam, Z. Rhomboid proteases in plants - still in square one? (2012), Physiol. Plant., 145, 41-51.
[Arutyunova 2014] Arutyunova, E.; Panwar, P.; Skiba, P.M.; Gale, N.; Mak, M.W.; Lemieux, M.J. Allosteric regulation of rhomboid intramembrane proteolysis (2014), EMBO J., 33, 1869-1881.
[Sekine 2012] Sekine, S.; Kanamaru, Y.; Koike, M.; Nishihara, A.; Okada, M.; Kinoshita, H.; Kamiyama, M.; Maruyama, J.; Uchiyama, Y.; Ishihara, N.; Takeda, K.; Ichijo, H. Rhomboid protease PARL mediates the mitochondrial membrane potential loss-induced cleavage of PGAM5 (2012), J. Biol. Chem., 287, 34635-34645.
[Lazareno-Saez 2013] Lazareno-Saez, C.; Arutyunova, E.; Coquelle, N.; Lemieux, M.J. Domain swapping in the cytoplasmic domain of the Escherichia coli rhomboid protease (2013), J. Mol. Biol., 425, 1127-1142.
[Reddy 2012] Reddy, T.; Rainey, J.K. Multifaceted substrate capture scheme of a rhomboid protease (2012), J. Phys. Chem. B, 116, 8942-8954.
[Fleig 2012] Fleig, L.; Bergbold, N.; Sahasrabudhe, P.; Geiger, B.; Kaltak, L.; Lemberg, M.K. Ubiquitin-dependent intramembrane rhomboid protease promotes ERAD of membrane proteins (2012), Mol. Cell, 47, 558-569.
[Wolf 2013] Wolf, E.V.; Zeissler, A.; Vosyka, O.; Zeiler, E.; Sieber, S.; Verhelst, S.H. A new class of rhomboid protease inhibitors discovered by activity-based fluorescence polarization (2013), PLoS ONE, 8, e72307.
[Ejigiri 2012] Ejigiri, I.; Ragheb, D.R.; Pino, P.; Coppi, A.; Bennett, B.L.; Soldati-Favre, D.; Sinnis, P. Shedding of TRAP by a rhomboid protease from the malaria sporozoite surface is essential for gliding motility and sporozoite infectivity (2012), PLoS Pathog., 8, e1002725.
[Zhou 2012] Zhou, Y.; Moin, S.M.; Urban, S.; Zhang, Y. An internal water-retention site in the rhomboid intramembrane protease GlpG ensures catalytic efficiency (2012), Structure, 20, 1255-1263.
[Vinothkumar 2013] Vinothkumar, K.R.; Pierrat, O.A.; Large, J.M.; Freeman, M. Structure of rhomboid protease in complex with beta-lactam inhibitors defines the S2 cavity (2013), Structure, 21, 1051-1058.
[Wolf 2015a] Wolf, E.V.; Zeissler, A.; Verhelst, S.H. Inhibitor fingerprinting of rhomboid proteases by activity-based protein profiling reveals inhibitor selectivity and rhomboid autoprocessing (2015), ACS Chem. Biol., 10, 2325-2333 .
[Recinto 2018] Recinto, S.J.; Paschkowsky, S.; Munter, L.M. An alternative processing pathway of APP reveals two distinct cleavage modes for rhomboid protease RHBDL4 (2018), Biol. Chem., 399, 1399-1408 .
[Yang 2018] Yang, J.; Barniol-Xicota, M.; Nguyen, M.T.N.; Ticha, A.; Strisovsky, K.; Verhelst, S.H.L. Benzoxazin-4-ones as novel, easily accessible inhibitors for rhomboid proteases (2018), Bioorg. Med. Chem. Lett., 28, 1423-1427 .
[Wolf 2015b] Wolf, E.V.; Seybold, M.; Hadravova, R.; Strisovsky, K.; Verhelst, S.H. Activity-based protein profiling of rhomboid proteases in liposomes (2015), ChemBioChem, 16, 1616-1621 .
[Baker 2015] Baker, R.P.; Urban, S. Cytosolic extensions directly regulate a rhomboid protease by modulating substrate gating (2015), Nature, 523, 101-105 .